Pathway figure: Biological association network (BAN) of differentially expressed genes in common between CA and ICC
Paper: Coffee Polyphenols Change the Expression of STAT5B and ATF-2 Modifying Cyclin D1 Levels in Cancer Cells. Carlota Oleaga, et al. Oxid Med Cell Longev. 2012;2012:390385. PMC3424007, F1
Possible Homo sapiens genes, matched automatically to the figure's text: TNF, POLE4, NPTN, GHR, EPOR, NCOR2, EPO, RALA, JAK2, LONP1, THPO, INS, MPL, TSLP

Caption: Biological association network (BAN) of differentially expressed genes in common between CA and ICC. The list of common genes between both treatments was used to construct a BAN with the Pathway Analysis software within GeneSpring v.11.5.1. An expanded network was constructed by setting an advanced filter that included the categories of binding, expression, metabolism, promoter binding, protein modification, and regulation. Only proteins are represented. The BAN shows the node genes STAT5B and ATF-2 that were further studied.
